# CTF8-CTF18-DCC1 subcomplex

Organism: Homo sapiens

## Subunits
Chromosome transmission fidelity protein 18 homolog (CHTF18, UniProt Q8WVB6). Chromosome cohesion factor involved in sister chromatid cohesion and fidelity of chromosome transmission. Component of one of the cell nuclear antigen loader complexes, CTF18-replication factor C (CTF18-RFC), which consists of CTF18, CTF8, DCC1, RFC2, RFC3, RFC4 and RFC5. The CTF18-RFC complex binds to single-stranded and primed DNAs and has weak ATPase activity that is stimulated by the presence of primed DNA, replication protein A (RPA) and by proliferating cell nuclear antigen (PCNA). The CTF18-RFC complex catalyzes the ATP-dependent loading of PCNA onto primed and gapped DNA. It also interacts with and stimulates DNA polymerase POLH.
Sister chromatid cohesion protein DCC1 (DSCC1, UniProt Q9BVC3). Loads PCNA onto primed templates regulating velocity, spacing and restart activity of replication forks. May couple DNA replication to sister chromatid cohesion through regulation of the acetylation of the cohesin subunit SMC3.